Possible Homo sapiens genes, matched automatically to the figure's text: LRP6, LRP5, GSK3B, MTOR
Possible Mus musculus genes, matched automatically to the figure's text: Lrp6, Lrp5, Gsk3b, Mtor

Caption: A model depicting the involvement of autophagy-lysosomal system in apigenin-induced degradation of β-catenin during Wnt signaling. In the presence of Wnt, Wnt ligand binds to its cognate receptor Frizzled and co-receptor LRP5/6. Dishevelled (DVL) moves from the cytoplasm to the plasma membrane and associates with Frizzled (step 1). Axin complex, including β-catenin and GSK3β, will also be translocated to the cell membrane and bind to phosphorylated LRP5/6 through Axin (step 2). β-catenin is stabilized and accumulated in the cytoplasm (step 3), and then enters the nucleus to associate with TCF/LEF and activates the expression of Wnt-responsive genes (step 4). Apigenin treatment suppresses the AKT/mTOR signaling pathway and induces the sequestration and degradation of β-catenin inside the lysosome (step 5), contributing to down-regulation of β-catenin during Wnt signaling.
Paper: Apigenin-induced lysosomal degradation of β-catenin in Wnt/β-catenin signaling. Chung-Ming Lin, et al. Sci Rep. 2017;7:372. PMC5428476, F10
Pathway figure: Model depicting the involvement of autophagy-lysosomal system in apigenin-induced degradation of Beta-catenin during Wnt signaling
